Butanoate metabolism in Geobacillus icigianus
Subsystem of Kulyashov2020 - Genome-Scale Metabolic Model for Geobacillus icigianus (BioModels BIOMD0000001091), a genome-scale metabolic model of Geobacillus icigianus. It holds 15 reactions and 67 genes.
The model assigns no subsystems; reactions are grouped by the KEGG pathway of their KEGG reaction, so a group may be only a fragment of its pathway.

1. (S)-3-Hydroxybutanoyl-CoA:NADP+ oxidoreductase (R01976), EC 1.1.1.157
   (S)-3-Hydroxybutyryl-CoA + NADP <=> Acetoacetyl-CoA + H+ + NADPH  (cytosol)
   Genes: (EP10_12560 and KFX32536.1 and KFX31822.1 and EP10_17485 and EP10_13765) or (EP10_12560 and KFX32536.1 and EP10_17485 and KFX31822.1 and EP10_13765)
   Rhea 16199, 16200; KEGG R01976; MetaNetX MNXR100565

2. (S)-3-Hydroxybutanoyl-CoA:NAD+ oxidoreductase (HACD1), EC 1.1.1.211, 1.1.1.35
   (S)-3-Hydroxybutyryl-CoA + NAD <=> Acetoacetyl-CoA + H+ + NADH  (cytosol)
   Genes: (EP10_12560 and EP10_03770 and KFX35510.1 and EP10_17485) or (EP10_12560 and KFX35510.1 and EP10_03770 and EP10_17485)
   Rhea 30802; KEGG R01975; MetaNetX MNXR100541

3. Acetyl-CoA:acetyl-CoA C-acetyltransferase (KAT1), EC 2.3.1.9
   2 Acetyl-CoA <=> Acetoacetyl-CoA + CoA  (cytosol)
   Genes: EP10_13755 or (EP10_03775 and EP10_12565 and EP10_18145 and EP10_17490) or (KFX35511.1 and EP10_17490 and KFX31217.1 and EP10_18145 and EP10_12565 and KFX31820.1 and EP10_03775 and KFX31002.1)
   Rhea 21039; KEGG R00238; MetaNetX MNXR95194

4. (R)-Acetoin racemase (R02949), EC 5.1.2.4
   (R)-2-acetoin <=> (S)-Acetoin  (cytosol)
   Genes: EP10_16745 and KFX31073.1
   Rhea 12095; KEGG R02949; MetaNetX MNXR134336, MNXR107845

5. rxn02527 (R03544), EC 1.1.1.-
   Butanal + H+ + NADH <=> n-Butanol + NAD  (cytosol)
   Genes: EP10_04495
   Rhea 33202; KEGG R03544; MetaNetX MNXR95728

6. (R)-Malate:NAD+ oxidoreductase (decarboxylating) (ME1x_D), EC 1.1.1.83
   D-Malate + NAD => CO2 + NADH + Pyruvate  (cytosol)
   Genes: EP10_09200
   Rhea 18366, 18368; KEGG R00215; MetaNetX MNXR101339

7. (R)-3-Hydroxybutanoate:NAD+ oxidoreductase (3HBUTDH), EC 1.1.1.30
   (R)-3-Hydroxybutanoate + NAD <=> Acetoacetate + H+ + NADH  (cytosol)
   Genes: EP10_06975 or KFX34288.1
   Rhea 20524; KEGG R01361; MetaNetX MNXR96232

8. Acetoacetate:CoA ligase (AMP-forming) (ACAC), EC 6.2.1.16
   Acetoacetate + ATP + CoA => Acetoacetyl-CoA + AMP + H+ + PPi  (cytosol)
   Genes: (KFX31262.1 and EP10_16580) or (EP10_18120 and EP10_08370 and EP10_17465 and EP10_16615 and EP10_16610 and EP10_09785 and EP10_02005 and EP10_07685)
   Rhea 16120; KEGG R01357; MetaNetX MNXR95136

9. (S)-3-hydroxy-3-methylglutaryl-CoA acetoacetate-lyase (acetyl-CoA-forming) (HMGL), EC 4.1.3.4
   HMG-CoA <=> Acetoacetate + Acetyl-CoA  (cytosol)
   Genes: KFX33663.1 and EP10_08355
   Rhea 24407, 24405; KEGG R01360; MetaNetX MNXR106950

10. (S)-3-Hydroxybutanoyl-CoA hydro-lyase (ECOAH1), EC 4.2.1.17, 4.2.1.-, 4.2.1.55
   (S)-3-Hydroxybutyryl-CoA <=> Crotonyl-CoA + H2O  (cytosol)
   Genes: EP10_18135 and KFX34218.1 and KFX33335.1 and EP10_09775 and EP10_06060 and KFX31668.1 and EP10_12550 and KFX33662.1 and KFX34694.1 and KFX32533.1 and EP10_14565 and KFX31000.1 and EP10_12545 and KFX32534.1
   Rhea 26561; KEGG R03026; MetaNetX MNXR97883

11. Butanoyl-CoA:(acceptor) 2,3-oxidoreductase (ACOAD1), EC 1.3.1.44, 1.3.8.1
   Crotonyl-CoA + H+ + NADH => Butyryl-CoA + NAD  (cytosol)
   Genes: EP10_08020 or (EP10_14010 and EP10_08725 and EP10_18130 and KFX33537.1 and EP10_18125 and EP10_02805 and EP10_15710 and EP10_17470 and EP10_13775 and EP10_13770)
   Rhea 46962, 52574; KEGG R01171; MetaNetX MNXR95305

12. Butanoyl-CoA:oxygen 2-oxidoreductase (ACOAD1f), EC 1.3.99.3, 1.3.99.2, 1.3.99.-, 1.3.3.6, 1.3.8.1
   Crotonyl-CoA + FADH2 => Butyryl-CoA + FAD + H+  (cytosol)
   Genes: EP10_08375 and KFX31270.1
   Rhea 30734, 24007; KEGG R01175; MetaNetX MNXR95302

13. ATP:butanoate 1-phosphotransferase (BUTKr), EC 2.7.2.7
   ATP + Butyrate <=> ADP + Butanoylphosphate  (cytosol)
   Genes: KFX34473.1 and EP10_06410
   Rhea 13588; KEGG R01688; MetaNetX MNXR107122

14. 4-aminobutanoate:2-oxoglutarate aminotransferase (ABTAr), EC 2.6.1.19
   GABA + 2-Oxoglutarate <=> L-Glutamate + 4-Oxobutanoate  (cytosol)
   Genes: EP10_06085
   Rhea 23355; KEGG R01648; MetaNetX MNXR95186

15. L-glutamate 1-carboxy-lyase (4-aminobutanoate-forming) (GLUDC), EC 4.1.1.15
   L-Glutamate + H+ => GABA + CO2  (cytosol)
   Genes: EP10_14330 and KFX31625.1 and KFX36496.1
   Rhea 17786, 17788; KEGG R00261; MetaNetX MNXR95942